methanogenesis from methoxylated aromatic compounds (MetaCyc pathway; reactions matched in BKMS-react)

- tetrahydromethanopterin S-methyltransferase (EC 2.1.1.86): 5-methyl-5,6,7,8-tetrahydromethanopterin + CoM + 2 Na+/in = 5,6,7,8-tetrahydromethanopterin + 2-(methylsulfanyl)ethane-1-sulfonate + 2 Na+/out
   note: natural substrates
   ids: MetaCyc 2.1.1.86-RXN; BRENDA BR47637
- methoxylated aromatic compound—corrinoid protein Co-methyltransferase (EC 2.1.1.382): a methoxylated aromatic compound + a [Co(I) methoxylated-aromatic-compound-specific corrinoid protein] = a [methyl-Co(III) methoxylated-aromatic-compound-specific corrinoid protein] + a phenol
   note: natural substrates, protein
   ids: MetaCyc RXN-22559; BRENDA BR53463
- [methyl-Co(III) methoxylated-aromatic-compound-specific corrinoid protein]—tetrahydromethanopterin methyltransferase (EC 2.1.1.384): a [methyl-Co(III) methoxylated-aromatic-compound-specific corrinoid protein] + tetrahydromethanopterin = N5-methyltetrahydromethanopterin + a [Co(I) methoxylated-aromatic-compound-specific corrinoid protein]
   note: natural substrates, protein
   ids: MetaCyc RXN-22560; BRENDA BR53464
Gene names in square brackets are Swiss-Prot proteins with that EC number.